OptFlux repository model iAK692: Cofactor and Prosthetic Group Biosynthesis --B6
Organism: an organism that the file does not name
7 reactions and 5 genes.

1. SP0133, EC 2.6.1.52
   3-phospho-hydroxypyruvate + L-glutamate => 3-phospho-serine + alpha-ketoglutarate  (cytosol)
   Genes: unknown gene

2. SP0604, EC 2.6.1.52
   (3R)-3-hydroxy-2-oxo-4-phosphonooxybutanoate + L-glutamate <=> 4-(phosphonooxy)-threonine + alpha-ketoglutarate  (cytosol)
   Genes: unknown gene

3. SP0606, EC 1.1.1.262
   4-(phosphonooxy)-threonine + NAD+ => NADH + H+ + (2S)-2-amino-3-oxo-4-phosphonooxybutanoate  (cytosol)
   Genes: SPLC1_S510050

4. SP0607
   (2S)-2-amino-3-oxo-4-phosphonooxybutanoate => 3-amino-2-oxopropyl-phosphate  (cytosol)

5. SP0608, EC 2.6.99.2
   1-deoxy-D-xylulose 5-phosphate + 3-amino-2-oxopropyl-phosphate => pyridoxine-5'-phosphate + phosphate + 2 H2O + H+  (cytosol)
   Genes: SPLC1_S600270

6. SP0603, EC 1.2.1.72
   D-erythrose-4-phosphate + NAD+ + H2O <=> 4-phosphoerythronate + NADH + 2 H+  (cytosol)
   Genes: SPLC1_S532100 or SPLC1_S040050

7. SP0605, EC 1.1.1.290
   4-phospho-D-erythronate + NAD+ <=> (3R)-3-hydroxy-2-oxo-4-phosphonooxybutanoate + NADH + H+  (cytosol)
   Genes: SPLC1_S240360

Genes: SPLC1_S532100, SPLC1_S040050, SPLC1_S240360, SPLC1_S510050, SPLC1_S600270